succinate dehydrogenase subunit D
KEGG ortholog K18859
Symbol: sdhD, frdD

Reactions catalysed:
  Quinone + Succinate <=> Hydroquinone + Fumarate (R02164)

Pathways:
  Citrate cycle (TCA cycle) (map00020)
  Oxidative phosphorylation (map00190)
  Butanoate metabolism (map00650)
  Carbon fixation pathways in prokaryotes (map00720)
  Metabolic pathways (map01100)
  Biosynthesis of secondary metabolites (map01110)
  Microbial metabolism in diverse environments (map01120)
  Carbon metabolism (map01200)

Modules:
  Citrate cycle (TCA cycle, Krebs cycle) (M00009)
  Citrate cycle, second carbon oxidation, 2-oxoglutarate => oxaloacetate (M00011)
  Succinate dehydrogenase, prokaryotes (M00149)
  Methylcitrate cycle (M00982)

References:
  Iwasaki T et al. Resolution of the aerobic respiratory system of the thermoacidophilic archaeon, Sulfolobus sp. strain 7. III. The archaeal novel respiratory complex II (succinate:caldariellaquinone oxidoreductase complex) inherently lacks heme group. J Biol Chem 270:30902-8 (1995) PMID:8537344
  Iwasaki T et al. Novel [2Fe-2S]-type redox center C in SdhC of archaeal respiratory complex II from Sulfolobus tokodaii strain 7. J Biol Chem 277:39642-8 (2002) doi:10.1074/jbc.M207312200
